Automatic matches of the figure's words to Homo sapiens gene names (unchecked): TRADD, RIPK1, FADD, RIPK3

Caption: In response to TNFα, the intracellular tails of TNFR1 trimers drive the assembly of a supramolecular complex including, among other factors, TRADD, TRAFs, cIAPs and RIPK1. Upon ubiquitination, RIPK1 can stimulate the canonical pathway of activation of the anti-apoptotic and pro-inflammatory transcription factor NF-κB. Alternatively, deubiquitinated RIPK1 can interact with RIPK3 and trigger necroptosis. The pro-apoptotic proteins FADD and caspase-8, the latter by cleaving RIPK1 and RIPK3, tonically inhibit this pro-necrotic signalling cascade. cIAP, cellular inhibitor of apoptosis protein; FADD, FAS-associated death domain protein; NF-κB, nuclear factor-κB; RIPK; receptor-interacting protein kinase; TNFα, tumour necrosis factor α; TNFR1, TNFα receptor 1; TRADD, TNFR1-associated death domain protein; TRAF, TNFR-associated factor.
Paper: Non-apoptotic functions of apoptosis-regulatory proteins. Lorenzo Galluzzi, et al. EMBO Rep. 2012 Apr;13(4):322-330. PMC3321152, F4
Pathway figure: Non-apoptotic functions of apoptosis-regulatory proteins
